Pathway: glycogen biosynthesis
Organism: Pseudomonas fluorescens (strain Pf0-1)

Class: Glycan biosynthesis

Member: Glycogen synthase, gene glgA (Pfl01_2549), UniProt Q3KD65, EC 2.4.1.21
  [(1->4)-alpha-D-glucosyl](n) + ADP-alpha-D-glucose = [(1->4)-alpha-D-glucosyl](n+1) + ADP + H(+) [RHEA:18189]
  Evidence for the pathway: by sequence model
Member: 1,4-alpha-glucan branching enzyme GlgB, gene glgB (Pfl01_2536), UniProt Q3KD78, EC 2.4.1.18
  Transfers a segment of a (1->4)-alpha-D-glucan chain to a primary hydroxy group in a similar glucan chain.
  Evidence for the pathway: by sequence model
